Organism: Homo sapiens

Receptors in cell-cell communication lists:
- ADORA2A (Adenosine receptor A2a): listed by MetaLinksDB; metabolite binding; score 800
- ESR1 (Estrogen receptor): listed by MetaLinksDB; metabolite activation; score 789
- FFAR4 (Free fatty acid receptor 4): listed by MetaLinksDB; metabolite binding; score 909
- RORA (Nuclear receptor ROR-alpha): listed by MetaLinksDB; metabolite binding; score 724
- RORB (Nuclear receptor ROR-beta): listed by MetaLinksDB; metabolite binding; score 795
- RORC (Nuclear receptor ROR-gamma): listed by MetaLinksDB; metabolite binding; score 676
- SLC27A5 (Long-chain fatty acid transport protein 5): listed by MEBOCOST; metabolite transporter

Ligand: Stearic acid